Participants:
- dTDP-4-amino-2,3,4,6-tetradeoxy-alpha-D-erythro-hexopyranose [dTDP-4-ammonio-2,3,4,6-tetradeoxy-α-D-glucose(1−)]: CHEBI:90945; formula C16H26N3O12P2, charge -1; SMILES Cc1cn([C@H]2C[C@H](O)[C@@H](COP(=O)([O-])OP(=O)([O-])O[C@@H]3CC[C@H]([NH3+])[C@@H](C)O3)O2)c(=O)[nH]c1=O
- S-adenosyl-L-methionine [S-adenosyl-L-methionine zwitterion]: CHEBI:59789; formula C15H23N6O5S, charge 1; SMILES C[S+](CC[C@H]([NH3+])C(=O)[O-])C[C@H]1O[C@@H](n2cnc3c(N)ncnc32)[C@H](O)[C@@H]1O
- dTDP-4-(methylamino)-2,3,4,6-tetradeoxy-alpha-D-erythro-hexopyranose [dTDP-4-(methylammonio)-2,3,4,6-tetradeoxy-α-D-glucose(1−)]: CHEBI:90946; formula C17H28N3O12P2, charge -1; SMILES C[NH2+][C@H]1CC[C@@H](OP(=O)([O-])OP(=O)([O-])OC[C@H]2O[C@@H](n3cc(C)c(=O)[nH]c3=O)C[C@@H]2O)O[C@@H]1C
- S-adenosyl-L-homocysteine [S-adenosyl-L-homocysteine zwitterion]: CHEBI:57856; formula C14H20N6O5S, charge 0; SMILES Nc1ncnc2c1ncn2[C@@H]1O[C@H](CSCC[C@H]([NH3+])C(=O)[O-])[C@@H](O)[C@H]1O
- H(+) [hydron]: CHEBI:15378; formula H, charge 1; SMILES [H+]
Reaction SMILES (left to right): CC1=CN([C@H]2C[C@H](O)[C@@H](COP(=O)([O-])OP(=O)([O-])O[C@@H]3CC[C@H]([NH3+])[C@@H](C)O3)O2)C(=O)NC1=O.C[S+](CC[C@H]([NH3+])C(=O)[O-])C[C@H]1O[C@@H](N2C=NC3=C2N=CN=C3N)[C@H](O)[C@@H]1O>>C[NH2+][C@H]1CC[C@@H](OP(=O)([O-])OP(=O)([O-])OC[C@H]2O[C@@H](N3C=C(C)C(=O)NC3=O)C[C@@H]2O)O[C@@H]1C.NC1=NC=NC2=C1N=CN2[C@@H]1O[C@H](CSCC[C@H]([NH3+])C(=O)[O-])[C@@H](O)[C@H]1O.[H+]
Status: approved, chemically balanced.

Literature: PMID:18345667

These participants make up RHEA:49152: dTDP-4-amino-2,3,4,6-tetradeoxy-alpha-D-erythro-hexopyranose + S-adenosyl-L-methionine = dTDP-4-(methylamino)-2,3,4,6-tetradeoxy-alpha-D-erythro-hexopyranose + S-adenosyl-L-homocysteine + H(+)
Cross-references: MetaCyc RXN-12409; KEGG R11452
Comment: RHEA:49152 part of RHEA:49148
